MNXR193305: enoyl-[acyl-carrier-protein] reductase (NADPH, Si-specific)

Reaction: a (2E)-9-methyldec-2-enoyl-[acp] (MNXM1133938) + H(+) (MNXM1) + NADPH (MNXM738702) = a 9-methyldecanoyl-[acyl-carrier protein] (MNXM1133939) + NADP(+) (MNXM5)
Mass and charge balanced.
Compounds:
- a (2E)-9-methyldec-2-enoyl-[acp] (MNXM1133938; metacycM:9-Methyl-Dec-2-enoyl-ACPs), C25H43N3O9PS*2, charge -1, SMILES [*]N[C@@H](COP(=O)([O-])OCC(C)(C)[C@@H](O)C(=O)NCCC(=O)NCCSC(=O)/C=C/CCCCCC(C)C)C([*])=O
- H(+) (MNXM1; mnx:PROTON), H, charge 1, SMILES [H+]
- NADPH (MNXM738702; chebi:57783), C21H26N7O17P3, charge -4, SMILES NC(=O)C1=CN([C@@H]2O[C@H](COP(=O)([O-])OP(=O)([O-])OC[C@H]3O[C@@H](N4C=NC5=C4N=CN=C5N)[C@H](OP(=O)([O-])[O-])[C@@H]3O)[C@@H](O)[C@H]2O)C=CC1
- a 9-methyldecanoyl-[acyl-carrier protein] (MNXM1133939; metacycM:9-Methyldecanoyl-ACPs), C25H45N3O9PS*2, charge -1, SMILES [*]N[C@@H](COP(=O)([O-])OCC(C)(C)[C@@H](O)C(=O)NCCC(=O)NCCSC(=O)CCCCCCCC(C)C)C([*])=O
- NADP(+) (MNXM5; chebi:58349), C21H25N7O17P3, charge -3, SMILES NC(=O)C1=CC=C[N+]([C@@H]2O[C@H](COP(=O)([O-])OP(=O)([O-])OC[C@H]3O[C@@H](N4C=NC5=C4N=CN=C5N)[C@H](OP(=O)([O-])[O-])[C@@H]3O)[C@@H](O)[C@H]2O)=C1
EC numbers: 1.3.1.10 (enoyl-[acyl-carrier-protein] reductase (NADPH, Si-specific)); 1.3.1.104 (enoyl-[acyl-carrier-protein] reductase)

The same reaction in each source database:
- MetaCyc RXN-21658: a 9-methyldecanoyl-[acyl-carrier protein] + NADP+ <= a (2E)-9-methyldec-2-enoyl-[acp] + NADPH + H+
